Malonyl-CoA biosynthesis in Psychrobacter arcticus (strain DSM 17307 / VKM B-2377 / 273-4)

Class: Lipid metabolism

Sub-pathway: malonyl-CoA from acetyl-CoA
Step 1 of 1: Acetyl-coenzyme A carboxylase carboxyl transferase subunit beta, gene accD (Psyc_0434), UniProt Q4FUL1, EC 2.1.3.15
  N(6)-carboxybiotinyl-L-lysyl-[protein] + acetyl-CoA = N(6)-biotinyl-L-lysyl-[protein] + malonyl-CoA [RHEA:54728]
  Cofactors: Zn(2+)
  Location: Cytoplasm
  Evidence for the pathway: by sequence model
